Pathway figure: E3 ubiquitin ligases and deubiquitinating enzymes in hepatocellular carcinoma
Paper: The role of e3 ubiquitin ligases and deubiquitinating enzymes in hepatocellular carcinoma. Lei Wang, et al. Cell Biol Toxicol. 2026 May 9;42(1). PMC13323521, F1

Caption: Two molecular mechanisms and interrelationships of major protein degradation pathways of autophagy (A) and the UPS (B)
